# Ethanolamine-phosphate cytidylyltransferase (gene PCYT2, UniProt Q5EA75, BMDBP00392) (part 2 of 4)

Organism: Bos taurus

## Pathways
Phosphatidylcholine Biosynthesis PC(18:4(6Z,9Z,12Z,15Z)/22:6(4Z,7Z,10Z,13Z,16Z,19Z)) (SMP0080709); Phosphatidylcholine Biosynthesis PC(18:4(6Z,9Z,12Z,15Z)/24:0) (SMP0080710); Phosphatidylcholine Biosynthesis PC(18:4(6Z,9Z,12Z,15Z)/24:1(15Z)) (SMP0080711); Phosphatidylcholine Biosynthesis PC(20:0/20:0) (SMP0080712); Phosphatidylcholine Biosynthesis PC(20:0/20:1(11Z)) (SMP0080713); Phosphatidylcholine Biosynthesis PC(20:0/20:2(11Z,14Z)) (SMP0080714); Phosphatidylcholine Biosynthesis PC(20:0/20:3(5Z,8Z,11Z)) (SMP0080715); Phosphatidylcholine Biosynthesis PC(20:0/20:3(8Z,11Z,14Z)) (SMP0080716); Phosphatidylcholine Biosynthesis PC(20:0/20:4(5Z,8Z,11Z,14Z)) (SMP0080717); Phosphatidylcholine Biosynthesis PC(20:0/20:4(8Z,11Z,14Z,17Z)) (SMP0080718); Phosphatidylcholine Biosynthesis PC(20:0/20:5(5Z,8Z,11Z,14Z,17Z)) (SMP0080719); Phosphatidylcholine Biosynthesis PC(20:0/22:0) (SMP0080720); Phosphatidylcholine Biosynthesis PC(20:0/22:1(13Z)) (SMP0080721); Phosphatidylcholine Biosynthesis PC(20:0/22:2(13Z,16Z)) (SMP0080722); Phosphatidylcholine Biosynthesis PC(20:0/22:4(7Z,10Z,13Z,16Z)) (SMP0080723); Phosphatidylcholine Biosynthesis PC(20:0/22:5(4Z,7Z,10Z,13Z,16Z)) (SMP0080724); Phosphatidylcholine Biosynthesis PC(20:0/22:5(7Z,10Z,13Z,16Z,19Z)) (SMP0080725); Phosphatidylcholine Biosynthesis PC(20:0/22:6(4Z,7Z,10Z,13Z,16Z,19Z)) (SMP0080726); Phosphatidylcholine Biosynthesis PC(20:0/24:0) (SMP0080727); Phosphatidylcholine Biosynthesis PC(20:0/24:1(15Z)) (SMP0080728); Phosphatidylcholine Biosynthesis PC(20:1(11Z)/20:1(11Z)) (SMP0080729); Phosphatidylcholine Biosynthesis PC(20:1(11Z)/20:2(11Z,14Z)) (SMP0080730); Phosphatidylcholine Biosynthesis PC(20:1(11Z)/20:3(5Z,8Z,11Z)) (SMP0080731); Phosphatidylcholine Biosynthesis PC(20:1(11Z)/20:3(8Z,11Z,14Z)) (SMP0080732); Phosphatidylcholine Biosynthesis PC(20:1(11Z)/20:4(5Z,8Z,11Z,14Z)) (SMP0080733); Phosphatidylcholine Biosynthesis PC(20:1(11Z)/20:4(8Z,11Z,14Z,17Z)) (SMP0080734); Phosphatidylcholine Biosynthesis PC(20:1(11Z)/20:5(5Z,8Z,11Z,14Z,17Z)) (SMP0080735); Phosphatidylcholine Biosynthesis PC(20:1(11Z)/22:0) (SMP0080736); Phosphatidylcholine Biosynthesis PC(20:1(11Z)/22:1(13Z)) (SMP0080737); Phosphatidylcholine Biosynthesis PC(20:1(11Z)/22:2(13Z,16Z)) (SMP0080738); Phosphatidylcholine Biosynthesis PC(20:1(11Z)/22:4(7Z,10Z,13Z,16Z)) (SMP0080739); Phosphatidylcholine Biosynthesis PC(20:1(11Z)/22:5(4Z,7Z,10Z,13Z,16Z)) (SMP0080740); Phosphatidylcholine Biosynthesis PC(20:1(11Z)/22:5(7Z,10Z,13Z,16Z,19Z)) (SMP0080741); Phosphatidylcholine Biosynthesis PC(20:1(11Z)/22:6(4Z,7Z,10Z,13Z,16Z,19Z)) (SMP0080742); Phosphatidylcholine Biosynthesis PC(20:1(11Z)/24:0) (SMP0080743); Phosphatidylcholine Biosynthesis PC(20:1(11Z)/24:1(15Z)) (SMP0080744); Phosphatidylcholine Biosynthesis PC(20:2(11Z,14Z)/20:2(11Z,14Z)) (SMP0080745); Phosphatidylcholine Biosynthesis PC(20:2(11Z,14Z)/20:3(5Z,8Z,11Z)) (SMP0080746); Phosphatidylcholine Biosynthesis PC(20:2(11Z,14Z)/20:3(8Z,11Z,14Z)) (SMP0080747); Phosphatidylcholine Biosynthesis PC(20:2(11Z,14Z)/20:4(5Z,8Z,11Z,14Z)) (SMP0080748); Phosphatidylcholine Biosynthesis PC(20:2(11Z,14Z)/20:4(8Z,11Z,14Z,17Z)) (SMP0080749); Phosphatidylcholine Biosynthesis PC(20:2(11Z,14Z)/20:5(5Z,8Z,11Z,14Z,17Z)) (SMP0080750); Phosphatidylcholine Biosynthesis PC(20:2(11Z,14Z)/22:0) (SMP0080751); Phosphatidylcholine Biosynthesis PC(20:2(11Z,14Z)/22:1(13Z)) (SMP0080752); Phosphatidylcholine Biosynthesis PC(20:2(11Z,14Z)/22:2(13Z,16Z)) (SMP0080753); Phosphatidylcholine Biosynthesis PC(20:2(11Z,14Z)/22:4(7Z,10Z,13Z,16Z)) (SMP0080754); Phosphatidylcholine Biosynthesis PC(20:2(11Z,14Z)/22:5(4Z,7Z,10Z,13Z,16Z)) (SMP0080755); Phosphatidylcholine Biosynthesis PC(20:2(11Z,14Z)/22:5(7Z,10Z,13Z,16Z,19Z)) (SMP0080756); Phosphatidylcholine Biosynthesis PC(20:2(11Z,14Z)/22:6(4Z,7Z,10Z,13Z,16Z,19Z)) (SMP0080757); Phosphatidylcholine Biosynthesis PC(20:2(11Z,14Z)/24:0) (SMP0080758); Phosphatidylcholine Biosynthesis PC(20:2(11Z,14Z)/24:1(15Z)) (SMP0080759); Phosphatidylcholine Biosynthesis PC(20:3(5Z,8Z,11Z)/20:3(5Z,8Z,11Z)) (SMP0080760); Phosphatidylcholine Biosynthesis PC(20:3(5Z,8Z,11Z)/20:3(8Z,11Z,14Z)) (SMP0080761); Phosphatidylcholine Biosynthesis PC(20:3(5Z,8Z,11Z)/20:4(5Z,8Z,11Z,14Z)) (SMP0080762); Phosphatidylcholine Biosynthesis PC(20:3(5Z,8Z,11Z)/20:4(8Z,11Z,14Z,17Z)) (SMP0080763); Phosphatidylcholine Biosynthesis PC(20:3(5Z,8Z,11Z)/20:5(5Z,8Z,11Z,14Z,17Z)) (SMP0080764); Phosphatidylcholine Biosynthesis PC(20:3(5Z,8Z,11Z)/22:0) (SMP0080765); Phosphatidylcholine Biosynthesis PC(20:3(5Z,8Z,11Z)/22:1(13Z)) (SMP0080766); Phosphatidylcholine Biosynthesis PC(20:3(5Z,8Z,11Z)/22:2(13Z,16Z)) (SMP0080767); Phosphatidylcholine Biosynthesis PC(20:3(5Z,8Z,11Z)/22:4(7Z,10Z,13Z,16Z)) (SMP0080768); Phosphatidylcholine Biosynthesis PC(20:3(5Z,8Z,11Z)/22:5(4Z,7Z,10Z,13Z,16Z)) (SMP0080769); Phosphatidylcholine Biosynthesis PC(20:3(5Z,8Z,11Z)/22:5(7Z,10Z,13Z,16Z,19Z)) (SMP0080770); Phosphatidylcholine Biosynthesis PC(20:3(5Z,8Z,11Z)/22:6(4Z,7Z,10Z,13Z,16Z,19Z)) (SMP0080771); Phosphatidylcholine Biosynthesis PC(20:3(5Z,8Z,11Z)/24:0) (SMP0080772); Phosphatidylcholine Biosynthesis PC(20:3(5Z,8Z,11Z)/24:1(15Z)) (SMP0080773); Phosphatidylcholine Biosynthesis PC(20:3(8Z,11Z,14Z)/20:3(8Z,11Z,14Z)) (SMP0080774); Phosphatidylcholine Biosynthesis PC(20:3(8Z,11Z,14Z)/20:4(5Z,8Z,11Z,14Z)) (SMP0080775); Phosphatidylcholine Biosynthesis PC(20:3(8Z,11Z,14Z)/20:4(8Z,11Z,14Z,17Z)) (SMP0080776); Phosphatidylcholine Biosynthesis PC(20:3(8Z,11Z,14Z)/20:5(5Z,8Z,11Z,14Z,17Z)) (SMP0080777); Phosphatidylcholine Biosynthesis PC(20:3(8Z,11Z,14Z)/22:0) (SMP0080778); Phosphatidylcholine Biosynthesis PC(20:3(8Z,11Z,14Z)/22:1(13Z)) (SMP0080779); Phosphatidylcholine Biosynthesis PC(20:3(8Z,11Z,14Z)/22:2(13Z,16Z)) (SMP0080780); Phosphatidylcholine Biosynthesis PC(20:3(8Z,11Z,14Z)/22:4(7Z,10Z,13Z,16Z)) (SMP0080781); Phosphatidylcholine Biosynthesis PC(20:3(8Z,11Z,14Z)/22:5(4Z,7Z,10Z,13Z,16Z)) (SMP0080782); Phosphatidylcholine Biosynthesis PC(20:3(8Z,11Z,14Z)/22:5(7Z,10Z,13Z,16Z,19Z)) (SMP0080783); Phosphatidylcholine Biosynthesis PC(20:3(8Z,11Z,14Z)/22:6(4Z,7Z,10Z,13Z,16Z,19Z)) (SMP0080784); Phosphatidylcholine Biosynthesis PC(20:3(8Z,11Z,14Z)/24:0) (SMP0080785); Phosphatidylcholine Biosynthesis PC(20:3(8Z,11Z,14Z)/24:1(15Z)) (SMP0080786); Phosphatidylcholine Biosynthesis PC(20:4(5Z,8Z,11Z,14Z)/20:4(5Z,8Z,11Z,14Z)) (SMP0080787); Phosphatidylcholine Biosynthesis PC(20:4(5Z,8Z,11Z,14Z)/20:4(8Z,11Z,14Z,17Z)) (SMP0080788); Phosphatidylcholine Biosynthesis PC(20:4(5Z,8Z,11Z,14Z)/20:5(5Z,8Z,11Z,14Z,17Z)) (SMP0080789); Phosphatidylcholine Biosynthesis PC(20:4(5Z,8Z,11Z,14Z)/22:0) (SMP0080790); Phosphatidylcholine Biosynthesis PC(20:4(5Z,8Z,11Z,14Z)/22:1(13Z)) (SMP0080791); Phosphatidylcholine Biosynthesis PC(20:4(5Z,8Z,11Z,14Z)/22:2(13Z,16Z)) (SMP0080792); Phosphatidylcholine Biosynthesis PC(20:4(5Z,8Z,11Z,14Z)/22:4(7Z,10Z,13Z,16Z)) (SMP0080793); Phosphatidylcholine Biosynthesis PC(20:4(5Z,8Z,11Z,14Z)/22:5(4Z,7Z,10Z,13Z,16Z)) (SMP0080794); Phosphatidylcholine Biosynthesis PC(20:4(5Z,8Z,11Z,14Z)/22:5(7Z,10Z,13Z,16Z,19Z)) (SMP0080795); Phosphatidylcholine Biosynthesis PC(20:4(5Z,8Z,11Z,14Z)/22:6(4Z,7Z,10Z,13Z,16Z,19Z)) (SMP0080796); Phosphatidylcholine Biosynthesis PC(20:4(5Z,8Z,11Z,14Z)/24:0) (SMP0080797); Phosphatidylcholine Biosynthesis PC(20:4(5Z,8Z,11Z,14Z)/24:1(15Z)) (SMP0080798); Phosphatidylcholine Biosynthesis PC(20:4(8Z,11Z,14Z,17Z)/20:4(8Z,11Z,14Z,17Z)) (SMP0080799); Phosphatidylcholine Biosynthesis PC(20:4(8Z,11Z,14Z,17Z)/20:5(5Z,8Z,11Z,14Z,17Z)) (SMP0080800); Phosphatidylcholine Biosynthesis PC(20:4(8Z,11Z,14Z,17Z)/22:0) (SMP0080801); Phosphatidylcholine Biosynthesis PC(20:4(8Z,11Z,14Z,17Z)/22:1(13Z)) (SMP0080802); Phosphatidylcholine Biosynthesis PC(20:4(8Z,11Z,14Z,17Z)/22:2(13Z,16Z)) (SMP0080803); Phosphatidylcholine Biosynthesis PC(20:4(8Z,11Z,14Z,17Z)/22:4(7Z,10Z,13Z,16Z)) (SMP0080804); Phosphatidylcholine Biosynthesis PC(20:4(8Z,11Z,14Z,17Z)/22:5(4Z,7Z,10Z,13Z,16Z)) (SMP0080805); Phosphatidylcholine Biosynthesis PC(20:4(8Z,11Z,14Z,17Z)/22:5(7Z,10Z,13Z,16Z,19Z)) (SMP0080806); Phosphatidylcholine Biosynthesis PC(20:4(8Z,11Z,14Z,17Z)/22:6(4Z,7Z,10Z,13Z,16Z,19Z)) (SMP0080807); Phosphatidylcholine Biosynthesis PC(20:4(8Z,11Z,14Z,17Z)/24:0) (SMP0080808); Phosphatidylcholine Biosynthesis PC(20:4(8Z,11Z,14Z,17Z)/24:1(15Z)) (SMP0080809); Phosphatidylcholine Biosynthesis PC(20:5(5Z,8Z,11Z,14Z,17Z)/20:5(5Z,8Z,11Z,14Z,17Z)) (SMP0080810); Phosphatidylcholine Biosynthesis PC(20:5(5Z,8Z,11Z,14Z,17Z)/22:0) (SMP0080811); Phosphatidylcholine Biosynthesis PC(20:5(5Z,8Z,11Z,14Z,17Z)/22:1(13Z)) (SMP0080812); Phosphatidylcholine Biosynthesis PC(20:5(5Z,8Z,11Z,14Z,17Z)/22:2(13Z,16Z)) (SMP0080813); Phosphatidylcholine Biosynthesis PC(20:5(5Z,8Z,11Z,14Z,17Z)/22:4(7Z,10Z,13Z,16Z)) (SMP0080814); Phosphatidylcholine Biosynthesis PC(20:5(5Z,8Z,11Z,14Z,17Z)/22:5(4Z,7Z,10Z,13Z,16Z)) (SMP0080815); Phosphatidylcholine Biosynthesis PC(20:5(5Z,8Z,11Z,14Z,17Z)/22:5(7Z,10Z,13Z,16Z,19Z)) (SMP0080816); Phosphatidylcholine Biosynthesis PC(20:5(5Z,8Z,11Z,14Z,17Z)/22:6(4Z,7Z,10Z,13Z,16Z,19Z)) (SMP0080817); Phosphatidylcholine Biosynthesis PC(20:5(5Z,8Z,11Z,14Z,17Z)/24:0) (SMP0080818); Phosphatidylcholine Biosynthesis PC(20:5(5Z,8Z,11Z,14Z,17Z)/24:1(15Z)) (SMP0080819); Phosphatidylcholine Biosynthesis PC(22:0/22:0) (SMP0080820); Phosphatidylcholine Biosynthesis PC(22:0/22:1(13Z)) (SMP0080821); Phosphatidylcholine Biosynthesis PC(22:0/22:2(13Z,16Z)) (SMP0080822); Phosphatidylcholine Biosynthesis PC(22:0/22:4(7Z,10Z,13Z,16Z)) (SMP0080823); Phosphatidylcholine Biosynthesis PC(22:0/22:5(4Z,7Z,10Z,13Z,16Z)) (SMP0080824); Phosphatidylcholine Biosynthesis PC(22:0/22:5(7Z,10Z,13Z,16Z,19Z)) (SMP0080825); Phosphatidylcholine Biosynthesis PC(22:0/22:6(4Z,7Z,10Z,13Z,16Z,19Z)) (SMP0080826); Phosphatidylcholine Biosynthesis PC(22:0/24:0) (SMP0080827); Phosphatidylcholine Biosynthesis PC(22:0/24:1(15Z)) (SMP0080828); Phosphatidylcholine Biosynthesis PC(22:1(13Z)/22:1(13Z)) (SMP0080829); Phosphatidylcholine Biosynthesis PC(22:1(13Z)/22:2(13Z,16Z)) (SMP0080830); Phosphatidylcholine Biosynthesis PC(22:1(13Z)/22:4(7Z,10Z,13Z,16Z)) (SMP0080831); Phosphatidylcholine Biosynthesis PC(22:1(13Z)/22:5(4Z,7Z,10Z,13Z,16Z)) (SMP0080832); Phosphatidylcholine Biosynthesis PC(22:1(13Z)/22:5(7Z,10Z,13Z,16Z,19Z)) (SMP0080833); Phosphatidylcholine Biosynthesis PC(22:1(13Z)/22:6(4Z,7Z,10Z,13Z,16Z,19Z)) (SMP0080834); Phosphatidylcholine Biosynthesis PC(22:1(13Z)/24:0) (SMP0080835); Phosphatidylcholine Biosynthesis PC(22:1(13Z)/24:1(15Z)) (SMP0080836); Phosphatidylcholine Biosynthesis PC(22:2(13Z,16Z)/22:2(13Z,16Z)) (SMP0080837); Phosphatidylcholine Biosynthesis PC(22:2(13Z,16Z)/22:4(7Z,10Z,13Z,16Z)) (SMP0080838); Phosphatidylcholine Biosynthesis PC(22:2(13Z,16Z)/22:5(4Z,7Z,10Z,13Z,16Z)) (SMP0080839); Phosphatidylcholine Biosynthesis PC(22:2(13Z,16Z)/22:5(7Z,10Z,13Z,16Z,19Z)) (SMP0080840); Phosphatidylcholine Biosynthesis PC(22:2(13Z,16Z)/22:6(4Z,7Z,10Z,13Z,16Z,19Z)) (SMP0080841); Phosphatidylcholine Biosynthesis PC(22:2(13Z,16Z)/24:0) (SMP0080842); Phosphatidylcholine Biosynthesis PC(22:2(13Z,16Z)/24:1(15Z)) (SMP0080843); Phosphatidylcholine Biosynthesis PC(22:4(7Z,10Z,13Z,16Z)/22:4(7Z,10Z,13Z,16Z)) (SMP0080844); Phosphatidylcholine Biosynthesis PC(22:4(7Z,10Z,13Z,16Z)/22:5(4Z,7Z,10Z,13Z,16Z)) (SMP0080845); Phosphatidylcholine Biosynthesis PC(22:4(7Z,10Z,13Z,16Z)/22:5(7Z,10Z,13Z,16Z,19Z)) (SMP0080846); Phosphatidylcholine Biosynthesis PC(22:4(7Z,10Z,13Z,16Z)/22:6(4Z,7Z,10Z,13Z,16Z,19Z)) (SMP0080847); Phosphatidylcholine Biosynthesis PC(22:4(7Z,10Z,13Z,16Z)/24:0) (SMP0080848); Phosphatidylcholine Biosynthesis PC(22:4(7Z,10Z,13Z,16Z)/24:1(15Z)) (SMP0080849); Phosphatidylcholine Biosynthesis PC(22:5(4Z,7Z,10Z,13Z,16Z)/22:5(4Z,7Z,10Z,13Z,16Z)) (SMP0080850); Phosphatidylcholine Biosynthesis PC(22:5(4Z,7Z,10Z,13Z,16Z)/22:5(7Z,10Z,13Z,16Z,19Z)) (SMP0080851); Phosphatidylcholine Biosynthesis PC(22:5(4Z,7Z,10Z,13Z,16Z)/22:6(4Z,7Z,10Z,13Z,16Z,19Z)) (SMP0080853); Phosphatidylcholine Biosynthesis PC(22:5(4Z,7Z,10Z,13Z,16Z)/24:0) (SMP0080854); Phosphatidylcholine Biosynthesis PC(22:5(4Z,7Z,10Z,13Z,16Z)/24:1(15Z)) (SMP0080855); Phosphatidylcholine Biosynthesis PC(22:5(7Z,10Z,13Z,16Z,19Z)/22:5(7Z,10Z,13Z,16Z,19Z)) (SMP0080856); Phosphatidylcholine Biosynthesis PC(22:5(7Z,10Z,13Z,16Z,19Z)/22:6(4Z,7Z,10Z,13Z,16Z,19Z)) (SMP0080857); Phosphatidylcholine Biosynthesis PC(22:5(7Z,10Z,13Z,16Z,19Z)/24:0) (SMP0080858); Phosphatidylcholine Biosynthesis PC(22:5(7Z,10Z,13Z,16Z,19Z)/24:1(15Z)) (SMP0080859); Phosphatidylcholine Biosynthesis PC(22:6(4Z,7Z,10Z,13Z,16Z,19Z)/22:6(4Z,7Z,10Z,13Z,16Z,19Z)) (SMP0080860); Phosphatidylcholine Biosynthesis PC(22:6(4Z,7Z,10Z,13Z,16Z,19Z)/24:0) (SMP0080862); Phosphatidylcholine Biosynthesis PC(22:6(4Z,7Z,10Z,13Z,16Z,19Z)/24:1(15Z)) (SMP0080863); Phosphatidylcholine Biosynthesis PC(24:0/24:0) (SMP0080864); Phosphatidylcholine Biosynthesis PC(24:0/24:1(15Z)) (SMP0080865); Phosphatidylcholine Biosynthesis PC(24:1(15Z)/24:1(15Z)) (SMP0080866); Phosphatidylethanolamine Biosynthesis (SMP0072048); Phosphatidylethanolamine Biosynthesis PE(14:0/14:0) (SMP0082233); Phosphatidylethanolamine Biosynthesis PE(14:0/14:1(9Z)) (SMP0082234); Phosphatidylethanolamine Biosynthesis PE(14:0/15:0) (SMP0082235); Phosphatidylethanolamine Biosynthesis PE(14:0/16:0) (SMP0082236); Phosphatidylethanolamine Biosynthesis PE(14:0/16:1(9Z)) (SMP0082237); Phosphatidylethanolamine Biosynthesis PE(14:0/18:0) (SMP0082238); Phosphatidylethanolamine Biosynthesis PE(14:0/18:1(11Z)) (SMP0082239); Phosphatidylethanolamine Biosynthesis PE(14:0/18:1(9Z)) (SMP0082240); Phosphatidylethanolamine Biosynthesis PE(14:0/18:2(9Z,12Z)) (SMP0082241); Phosphatidylethanolamine Biosynthesis PE(14:0/18:3(6Z,9Z,12Z)) (SMP0082242); Phosphatidylethanolamine Biosynthesis PE(14:0/18:3(9Z,12Z,15Z)) (SMP0082243); Phosphatidylethanolamine Biosynthesis PE(14:0/18:4(6Z,9Z,12Z,15Z)) (SMP0082244); Phosphatidylethanolamine Biosynthesis PE(14:0/20:0) (SMP0082245); Phosphatidylethanolamine Biosynthesis PE(14:0/20:1(11Z)) (SMP0082246); Phosphatidylethanolamine Biosynthesis PE(14:0/20:2(11Z,14Z)) (SMP0082247); Phosphatidylethanolamine Biosynthesis PE(14:0/20:3(5Z,8Z,11Z)) (SMP0082248); Phosphatidylethanolamine Biosynthesis PE(14:0/20:3(8Z,11Z,14Z)) (SMP0082249); Phosphatidylethanolamine Biosynthesis PE(14:0/20:4(5Z,8Z,11Z,14Z)) (SMP0082250); Phosphatidylethanolamine Biosynthesis PE(14:0/20:4(8Z,11Z,14Z,17Z)) (SMP0082251); Phosphatidylethanolamine Biosynthesis PE(14:0/20:5(5Z,8Z,11Z,14Z,17Z)) (SMP0082252); Phosphatidylethanolamine Biosynthesis PE(14:0/22:0) (SMP0082253); Phosphatidylethanolamine Biosynthesis PE(14:0/22:1(13Z)) (SMP0082254); Phosphatidylethanolamine Biosynthesis PE(14:0/22:2(13Z,16Z)) (SMP0082255); Phosphatidylethanolamine Biosynthesis PE(14:0/22:4(7Z,10Z,13Z,16Z)) (SMP0082256); Phosphatidylethanolamine Biosynthesis PE(14:0/22:5(4Z,7Z,10Z,13Z,16Z)) (SMP0082257); Phosphatidylethanolamine Biosynthesis PE(14:0/22:5(7Z,10Z,13Z,16Z,19Z)) (SMP0082258); Phosphatidylethanolamine Biosynthesis PE(14:0/22:6(4Z,7Z,10Z,13Z,16Z,19Z)) (SMP0082259); Phosphatidylethanolamine Biosynthesis PE(14:0/24:0) (SMP0082260); Phosphatidylethanolamine Biosynthesis PE(14:0/24:1(15Z)) (SMP0082261); Phosphatidylethanolamine Biosynthesis PE(14:1(9Z)/14:1(9Z)) (SMP0082262); Phosphatidylethanolamine Biosynthesis PE(14:1(9Z)/15:0) (SMP0082263); Phosphatidylethanolamine Biosynthesis PE(14:1(9Z)/16:0) (SMP0082264); Phosphatidylethanolamine Biosynthesis PE(14:1(9Z)/16:1(9Z)) (SMP0082265); Phosphatidylethanolamine Biosynthesis PE(14:1(9Z)/18:0) (SMP0082266); Phosphatidylethanolamine Biosynthesis PE(14:1(9Z)/18:1(11Z)) (SMP0082267); Phosphatidylethanolamine Biosynthesis PE(14:1(9Z)/18:1(9Z)) (SMP0082268); Phosphatidylethanolamine Biosynthesis PE(14:1(9Z)/18:2(9Z,12Z)) (SMP0082269); Phosphatidylethanolamine Biosynthesis PE(14:1(9Z)/18:3(6Z,9Z,12Z)) (SMP0082270); Phosphatidylethanolamine Biosynthesis PE(14:1(9Z)/18:3(9Z,12Z,15Z)) (SMP0082271); Phosphatidylethanolamine Biosynthesis PE(14:1(9Z)/18:4(6Z,9Z,12Z,15Z)) (SMP0082272); Phosphatidylethanolamine Biosynthesis PE(14:1(9Z)/20:0) (SMP0082273); Phosphatidylethanolamine Biosynthesis PE(14:1(9Z)/20:1(11Z)) (SMP0082274); Phosphatidylethanolamine Biosynthesis PE(14:1(9Z)/20:2(11Z,14Z)) (SMP0082275); Phosphatidylethanolamine Biosynthesis PE(14:1(9Z)/20:3(5Z,8Z,11Z)) (SMP0082276); Phosphatidylethanolamine Biosynthesis PE(14:1(9Z)/20:3(8Z,11Z,14Z)) (SMP0082277); Phosphatidylethanolamine Biosynthesis PE(14:1(9Z)/20:4(5Z,8Z,11Z,14Z)) (SMP0082278); Phosphatidylethanolamine Biosynthesis PE(14:1(9Z)/20:4(8Z,11Z,14Z,17Z)) (SMP0082279); Phosphatidylethanolamine Biosynthesis PE(14:1(9Z)/20:5(5Z,8Z,11Z,14Z,17Z)) (SMP0082280); Phosphatidylethanolamine Biosynthesis PE(14:1(9Z)/22:0) (SMP0082281); Phosphatidylethanolamine Biosynthesis PE(14:1(9Z)/22:1(13Z)) (SMP0082282); Phosphatidylethanolamine Biosynthesis PE(14:1(9Z)/22:2(13Z,16Z)) (SMP0082283); Phosphatidylethanolamine Biosynthesis PE(14:1(9Z)/22:4(7Z,10Z,13Z,16Z)) (SMP0082284); Phosphatidylethanolamine Biosynthesis PE(14:1(9Z)/22:5(4Z,7Z,10Z,13Z,16Z)) (SMP0082285); Phosphatidylethanolamine Biosynthesis PE(14:1(9Z)/22:5(7Z,10Z,13Z,16Z,19Z)) (SMP0082286); Phosphatidylethanolamine Biosynthesis PE(14:1(9Z)/22:6(4Z,7Z,10Z,13Z,16Z,19Z)) (SMP0082287); Phosphatidylethanolamine Biosynthesis PE(14:1(9Z)/24:0) (SMP0082288); Phosphatidylethanolamine Biosynthesis PE(14:1(9Z)/24:1(15Z)) (SMP0082289); Phosphatidylethanolamine Biosynthesis PE(15:0/15:0) (SMP0082290); Phosphatidylethanolamine Biosynthesis PE(15:0/16:0) (SMP0082291); Phosphatidylethanolamine Biosynthesis PE(15:0/16:1(9Z)) (SMP0082292); Phosphatidylethanolamine Biosynthesis PE(15:0/18:0) (SMP0082293); Phosphatidylethanolamine Biosynthesis PE(15:0/18:1(11Z)) (SMP0082294); Phosphatidylethanolamine Biosynthesis PE(15:0/18:1(9Z)) (SMP0082295); Phosphatidylethanolamine Biosynthesis PE(15:0/18:2(9Z,12Z)) (SMP0082296); Phosphatidylethanolamine Biosynthesis PE(15:0/18:3(6Z,9Z,12Z)) (SMP0082297); Phosphatidylethanolamine Biosynthesis PE(15:0/18:3(9Z,12Z,15Z)) (SMP0082298); Phosphatidylethanolamine Biosynthesis PE(15:0/18:4(6Z,9Z,12Z,15Z)) (SMP0082299); Phosphatidylethanolamine Biosynthesis PE(15:0/20:0) (SMP0082300); Phosphatidylethanolamine Biosynthesis PE(15:0/20:1(11Z)) (SMP0082301); Phosphatidylethanolamine Biosynthesis PE(15:0/20:2(11Z,14Z)) (SMP0082302); Phosphatidylethanolamine Biosynthesis PE(15:0/20:3(5Z,8Z,11Z)) (SMP0082303); Phosphatidylethanolamine Biosynthesis PE(15:0/20:3(8Z,11Z,14Z)) (SMP0082304); Phosphatidylethanolamine Biosynthesis PE(15:0/20:4(5Z,8Z,11Z,14Z)) (SMP0082305); Phosphatidylethanolamine Biosynthesis PE(15:0/20:4(8Z,11Z,14Z,17Z)) (SMP0082306); Phosphatidylethanolamine Biosynthesis PE(15:0/20:5(5Z,8Z,11Z,14Z,17Z)) (SMP0082307); Phosphatidylethanolamine Biosynthesis PE(15:0/22:0) (SMP0082308); Phosphatidylethanolamine Biosynthesis PE(15:0/22:1(13Z)) (SMP0082309); Phosphatidylethanolamine Biosynthesis PE(15:0/22:2(13Z,16Z)) (SMP0082310); Phosphatidylethanolamine Biosynthesis PE(15:0/22:4(7Z,10Z,13Z,16Z)) (SMP0082311); Phosphatidylethanolamine Biosynthesis PE(15:0/22:5(4Z,7Z,10Z,13Z,16Z)) (SMP0082312); Phosphatidylethanolamine Biosynthesis PE(15:0/22:5(7Z,10Z,13Z,16Z,19Z)) (SMP0082313); Phosphatidylethanolamine Biosynthesis PE(15:0/22:6(4Z,7Z,10Z,13Z,16Z,19Z)) (SMP0082314); Phosphatidylethanolamine Biosynthesis PE(15:0/24:0) (SMP0082315); Phosphatidylethanolamine Biosynthesis PE(15:0/24:1(15Z)) (SMP0082316); Phosphatidylethanolamine Biosynthesis PE(16:0/16:0) (SMP0082317); Phosphatidylethanolamine Biosynthesis PE(16:0/16:1(9Z)) (SMP0082318); Phosphatidylethanolamine Biosynthesis PE(16:0/18:0) (SMP0082319); Phosphatidylethanolamine Biosynthesis PE(16:0/18:1(11Z)) (SMP0082320); Phosphatidylethanolamine Biosynthesis PE(16:0/18:1(9Z)) (SMP0082321); Phosphatidylethanolamine Biosynthesis PE(16:0/18:2(9Z,12Z)) (SMP0082322); Phosphatidylethanolamine Biosynthesis PE(16:0/18:3(6Z,9Z,12Z)) (SMP0082323); Phosphatidylethanolamine Biosynthesis PE(16:0/18:3(9Z,12Z,15Z)) (SMP0082324); Phosphatidylethanolamine Biosynthesis PE(16:0/18:4(6Z,9Z,12Z,15Z)) (SMP0082325); Phosphatidylethanolamine Biosynthesis PE(16:0/20:0) (SMP0082326); Phosphatidylethanolamine Biosynthesis PE(16:0/20:1(11Z)) (SMP0082327); Phosphatidylethanolamine Biosynthesis PE(16:0/20:2(11Z,14Z)) (SMP0082328); Phosphatidylethanolamine Biosynthesis PE(16:0/20:3(5Z,8Z,11Z)) (SMP0082329); Phosphatidylethanolamine Biosynthesis PE(16:0/20:3(8Z,11Z,14Z)) (SMP0082330); Phosphatidylethanolamine Biosynthesis PE(16:0/20:4(5Z,8Z,11Z,14Z)) (SMP0082331); Phosphatidylethanolamine Biosynthesis PE(16:0/20:4(8Z,11Z,14Z,17Z)) (SMP0082332); Phosphatidylethanolamine Biosynthesis PE(16:0/20:5(5Z,8Z,11Z,14Z,17Z)) (SMP0082333); Phosphatidylethanolamine Biosynthesis PE(16:0/22:0) (SMP0082334); Phosphatidylethanolamine Biosynthesis PE(16:0/22:1(13Z)) (SMP0082335); Phosphatidylethanolamine Biosynthesis PE(16:0/22:2(13Z,16Z)) (SMP0082336); Phosphatidylethanolamine Biosynthesis PE(16:0/22:4(7Z,10Z,13Z,16Z)) (SMP0082337); Phosphatidylethanolamine Biosynthesis PE(16:0/22:5(4Z,7Z,10Z,13Z,16Z)) (SMP0082338); Phosphatidylethanolamine Biosynthesis PE(16:0/22:5(7Z,10Z,13Z,16Z,19Z)) (SMP0082339); Phosphatidylethanolamine Biosynthesis PE(16:0/22:6(4Z,7Z,10Z,13Z,16Z,19Z)) (SMP0082340); Phosphatidylethanolamine Biosynthesis PE(16:0/24:0) (SMP0082341); Phosphatidylethanolamine Biosynthesis PE(16:0/24:1(15Z)) (SMP0082342); Phosphatidylethanolamine Biosynthesis PE(16:1(9Z)/16:1(9Z)) (SMP0082343); Phosphatidylethanolamine Biosynthesis PE(16:1(9Z)/18:0) (SMP0082344); Phosphatidylethanolamine Biosynthesis PE(16:1(9Z)/18:1(11Z)) (SMP0082345); Phosphatidylethanolamine Biosynthesis PE(16:1(9Z)/18:1(9Z)) (SMP0082346); Phosphatidylethanolamine Biosynthesis PE(16:1(9Z)/18:2(9Z,12Z)) (SMP0082347); Phosphatidylethanolamine Biosynthesis PE(16:1(9Z)/18:3(6Z,9Z,12Z)) (SMP0082348); Phosphatidylethanolamine Biosynthesis PE(16:1(9Z)/18:3(9Z,12Z,15Z)) (SMP0082349); Phosphatidylethanolamine Biosynthesis PE(16:1(9Z)/18:4(6Z,9Z,12Z,15Z)) (SMP0082350); Phosphatidylethanolamine Biosynthesis PE(16:1(9Z)/20:0) (SMP0082351); Phosphatidylethanolamine Biosynthesis PE(16:1(9Z)/20:1(11Z)) (SMP0082352); Phosphatidylethanolamine Biosynthesis PE(16:1(9Z)/20:2(11Z,14Z)) (SMP0082353); Phosphatidylethanolamine Biosynthesis PE(16:1(9Z)/20:3(5Z,8Z,11Z)) (SMP0082354); Phosphatidylethanolamine Biosynthesis PE(16:1(9Z)/20:3(8Z,11Z,14Z)) (SMP0082355)